# SMC5

Organism: Saccharomyces cerevisiae S288C
Source: Gene Ontology annotations (SGD)

Targets (2):
- YKU70 (S000004897), ATP-dependent DNA helicase YKU70: target of SUMO transferase activity, direct assay, PMID 15738391
- SMC5 (S000005394), DNA repair ATPase SMC5: target of SUMO transferase activity, direct assay, PMID 15738391

Regulator gene: S000005394, DNA repair ATPase SMC5
